A lipid-related gene of Arabidopsis thaliana (LIPID MAPS Proteome Database).

EC Number: 2.5.1.85
Summary: Encodes a protein with solanesyl diphosphate synthase activity.
Biophysicochemical Properties: Kinetic parameters: KM=5.73 uM for farnesyl diphosphate (in the presence of 500 uM of isopentenyl diphosphate) {ECO:0000269 PubMed:12437513}; KM=1.61 uM for geranylgeranyl diphosphate (in the presence of 100 uM of isopentenyl diphosphate) {ECO:0000269 PubMed:12437513}; KM=151 uM for isopentenyl diphosphate (in the presence of 20 uM of farnesyl diphosphate) {ECO:0000269 PubMed:12437513}; KM=20 uM for isopentenyl diphosphate (in the presence of 4 uM of geranylgeranyl diphosphate) {ECO:0000269 PubMed:12437513}; Note=kcat is 29.7 sec(-1) with farnesyl diphosphate as substrate (in the presence of 500 uM of isopentenyl diphosphate). kcat is 21.0 sec(-1) with geranylgeranyl diphosphate as substrate (in the presence of 100 uM of isopentenyl diphosphate). kcat is 14.7 sec(-1) with isopentenyl diphosphate as substrate (in the presence of 20 uM of farnesyl diphosphate). kcat is 15.0 sec(-1) with isopentenyl diphosphate as substrate (in the presence of 4 uM of geranylgeranyl diphosphate).; pH dependence: Optimum pH is 8.0. {ECO:0000269 PubMed:12437513};
Catalytic Activity: Geranylgeranyl diphosphate + 5 isopentenyl diphosphate = 5 diphosphate + all-trans-nonaprenyl diphosphate. {ECO:0000269 PubMed:12437513}.
Cofactor: Name=Mg(2+); Xref=ChEBI:CHEBI:18420; Evidence={ECO:0000250}; Note=Binds 3 Mg(2+) ions per subunit. {ECO:0000250};
Function: Involved in the solanesyl diphosphate biosynthesis in the endoplasmic reticulum. This isoprenoid side chain might be then transferred to the mitochondria for the synthesis of ubiquinone-9. Prefers geranylgeranyl diphosphate to farnesyl diphosphate as substrate. No activity with geranyl diphosphate or dimethylallyl diphosphate as substrate. {ECO:0000269 PubMed:12437513, ECO:0000269 PubMed:15653808}.
Similarity: Belongs to the FPP/GGPP synthase family. {ECO:0000305}.
Subcellular Location: Endoplasmic reticulum {ECO:0000269 PubMed:15653808, ECO:0000269 PubMed:15784989}.
Subunit: Homodimer. {ECO:0000269 PubMed:12437513}.
Tissue Specificity: Higher expression in leaves than in roots. {ECO:0000269 PubMed:15784989}.
KEGG pathways: Biosynthesis of secondary metabolites; Terpenoid backbone biosynthesis
BioCyc pathways: heptaprenyl diphosphate biosynthesis
GO function: all-trans-nonaprenyl-diphosphate synthase (geranylgeranyl-diphosphate specific) activity (IEA); metal ion binding (IEA); trans-octaprenyltranstransferase activity (IDA)
GO process: isoprenoid biosynthetic process (IEA); photosynthesis (IEA); plastoquinone biosynthetic process (IMP)
GO component: endoplasmic reticulum (IEA); plastid (IDA)
Domains: Isoprenoid synthase domain; Polyprenyl synthetase; Polyprenyl synthetase-related; Solanesyl diphosphate synthase

Together, these records describe SPS1, solanesyl diphosphate synthase 1 (Arabidopsis thaliana).